Regulon: GntR regulon
Species: Aeromonas salmonicida subsp. salmonicida A449
Database: RegPrecise 3
Biological process: Gluconate utilization
Effector: Gluconate
Regulator family: LacI
Regulator locus tag: ASA_4107
Regulog: GntR - Psychromonadaceae/Aeromonadales
Regulator type: Transcription factor
Regulation mode: repressor
Size: 5 genes in 3 operons
Method: comparative genomics reconstruction; positions are relative to the first gene's start codon

Regulated operons:
- gntT. Sites: GCACGTTACCGGCAACATGT at -190 (score 5.9); ACATGTTACCGGTAACAACA at -176 (score 6.2). Genes: gntT (ASA_4111): High-affinity H+/gluconate symporter.
- gntK-edd-eda. Sites: TGTTGTTACCGGTAACATGT at -89 (score 6.2); ACATGTTGCCGGTAACGTGC at -75 (score 5.9). Genes: gntK (ASA_4110): Thermoresistant gluconokinase (EC 2.7.1.12); edd (ASA_4109): Phosphogluconate dehydratase (EC 4.2.1.12); eda (ASA_4108): 2-keto-3-deoxygluconate 6-phosphate aldolase (EC 4.1.2.14).
- gntR. Site: TAATGTTACGTGTAACATTC at -35 (score 5.7). Genes: gntR (ASA_4107): Gluconate utilization transcriptional regulator GntR, LacI family.
